SynGO synapse annotation of Actn1
Organism: Rattus norvegicus
Type: Gene Ontology causal activity model
Rationale: Figure 3. immunostaining and confocal microscopy; "CaMKIIα (CAMK2A), α-actinin-1 (ACTN1), and Cdk5 and its activators colocalize in hippocampal neurons" Potential postsynaptic localization, but in absence of high-resolution data we conservatively opt for "synapse" ontology for now.. Experimental description: "Dissociated hippocampal neurons from embryonic day 18 (E18) rat brains ..." monoclonal α-actinin-1 antibody (1:1000; Sigma-Aldrich, St. Louis, MO)
Gene products: Actn1

Annotated activities:
1. activity of Actn1 [cell-based assay, confocal microscopy, immunodetection assay: PMID 12223541]
   occurs in: synapse [PMID 12223541]